Targeting Protein Lipidation in Disease
Targeting Protein Lipidation in Disease. Marilyn D. Resh. Trends Mol Med. ;18(4):206-214. PMC3322242, Figure 1

H-, N-, and K-Ras are first farnesylated by FTase in the cytosol and bind to the ER membrane, where further processing of the CAAX box occurs. K-Ras (yellow box) travels by a non-vesicular, undefined pathway directly to the plasma membrane (dotted line). Farnesylated H- and N-Ras (blue box) traffic to the Golgi via secretory vesicles and are palmitoylated there by a Golgi-associated PAT, DHHC9. Transit of farnesylated, palmitoylated Ras to the plasma membrane is mediated by the secretory pathway. Removal of palmitate from plasma membrane-localized Ras is accelerated by binding of FKBP, and can be catalyzed by APT1. Depalmitoylated Ras dissociates from the membrane, and accumulates in the Golgi as a result of repalmitoylation. Inhibitors have recently been described for each of the above modification reactions (in red) [, , , , ].

Automatic matches of the figure's words to Homo sapiens gene names (unchecked): NRAS, FAS, HRAS
